One subsystem of Chang2011_MetabolicNetworkReconstruction_ChlamydomonasReinhardtii (BioModels MODEL1106200000), a genome-scale metabolic model of Chlamydomonas reinhardtii: 348 reactions and 49 genes (part 3 of 5).

117. acyl-CoA: diacylglycerol acyltransferase (18:1(9Z))
   1,2-Diacyl-sn-glycerol (1-hexadecanoyl,2-(11Z)-octadecenoyl, 16:0/18:1(11Z)) + (9Z)-octadecenoyl-coa -> Coenzyme A + Triacylglycerol (16:0/18:1(11Z)/18:1(9Z))  (cytosol)
   Genes: CRv4_Au5.s1.g1886.t1 or CRv4_Au5.s12.g4218.t1 or CRv4_Au5.s3.g11242.t1

118. triacylglycerol acylhydrolase (16:0/18:1(11Z)/18:1(9Z))
   H2O + Triacylglycerol (16:0/18:1(11Z)/18:1(9Z)) -> 1,2-Diacyl-sn-glycerol (1-hexadecanoyl,2-(11Z)-octadecenoyl, 16:0/18:1(11Z)) + H+ + octadecenoate (18:1(9Z))  (cytosol)
   Genes: CRv4_Au5.s1.g1020.t1 or CRv4_Au5.s1.g2116.t1 or CRv4_Au5.s14.g5292.t1 or CRv4_Au5.s14.g5372.t1 or CRv4_Au5.s2.g9351.t1 or CRv4_Au5.s3.g11014.t1 or CRv4_Au5.s5.g12039.t1 or CRv4_Au5.s6.g12901.t1 or CRv4_Au5.s7.g13939.t1 or CRv4_Au5.s27.g10015.t1

119. acyl-CoA: diacylglycerol acyltransferase (18:3(5Z,9Z,12Z))
   1,2-Diacyl-sn-glycerol (1-hexadecanoyl,2-(11Z)-octadecenoyl, 16:0/18:1(11Z)) + pinolenyl-coa -> Coenzyme A + Triacylglycerol (16:0/18:1(11Z)/18:3(5Z,9Z,12Z))  (cytosol)
   Genes: CRv4_Au5.s1.g1886.t1 or CRv4_Au5.s12.g4218.t1 or CRv4_Au5.s3.g11242.t1

120. triacylglycerol acylhydrolase (16:0/18:1(11Z)/18:3(5Z,9Z,12Z))
   H2O + Triacylglycerol (16:0/18:1(11Z)/18:3(5Z,9Z,12Z)) -> 1,2-Diacyl-sn-glycerol (1-hexadecanoyl,2-(11Z)-octadecenoyl, 16:0/18:1(11Z)) + H+ + pinolenic acid (18:3(5Z,9Z,12Z))  (cytosol)
   Genes: CRv4_Au5.s1.g1020.t1 or CRv4_Au5.s1.g2116.t1 or CRv4_Au5.s14.g5292.t1 or CRv4_Au5.s14.g5372.t1 or CRv4_Au5.s2.g9351.t1 or CRv4_Au5.s3.g11014.t1 or CRv4_Au5.s5.g12039.t1 or CRv4_Au5.s6.g12901.t1 or CRv4_Au5.s7.g13939.t1 or CRv4_Au5.s27.g10015.t1

121. acyl-CoA: diacylglycerol acyltransferase (18:4(5Z,9Z,12Z,15Z))
   1,2-Diacyl-sn-glycerol (1-hexadecanoyl,2-(11Z)-octadecenoyl, 16:0/18:1(11Z)) + coniferonyl-coa -> Coenzyme A + Triacylglycerol (16:0/18:1(11Z)/18:4(5Z,9Z,12Z,15Z))  (cytosol)
   Genes: CRv4_Au5.s1.g1886.t1 or CRv4_Au5.s12.g4218.t1 or CRv4_Au5.s3.g11242.t1

122. triacylglycerol acylhydrolase (16:0/18:1(11Z)/18:4(5Z,9Z,12Z,15Z))
   H2O + Triacylglycerol (16:0/18:1(11Z)/18:4(5Z,9Z,12Z,15Z)) -> 1,2-Diacyl-sn-glycerol (1-hexadecanoyl,2-(11Z)-octadecenoyl, 16:0/18:1(11Z)) + coniferonic acid (18:4(5Z,9Z,12Z,15Z))  (cytosol)
   Genes: CRv4_Au5.s1.g1020.t1 or CRv4_Au5.s1.g2116.t1 or CRv4_Au5.s14.g5292.t1 or CRv4_Au5.s14.g5372.t1 or CRv4_Au5.s2.g9351.t1 or CRv4_Au5.s3.g11014.t1 or CRv4_Au5.s5.g12039.t1 or CRv4_Au5.s6.g12901.t1 or CRv4_Au5.s7.g13939.t1 or CRv4_Au5.s27.g10015.t1

123. betaine lipid synthase (3-amino-3-carboxypropyltransferase) (16:0/18:1(11Z))
   1,2-Diacyl-sn-glycerol (1-hexadecanoyl,2-(11Z)-octadecenoyl, 16:0/18:1(11Z)) + S-Adenosyl-L-methionine -> 5-Methylthioadenosine + diacylglycerolhomoserine (16:0/18:1(11Z)) + H+  (cytosol)
   Genes: CRv4_Au5.s7.g13919.t1

124. betaine lipid synthase (trimethylase) (16:0/18:1(11Z))
   3 S-Adenosyl-L-methionine + diacylglycerolhomoserine (16:0/18:1(11Z)) -> 3 S-Adenosyl-L-homocysteine + diacylglyceryl-N,N,N-trimethylhomoserine (16:0/18:1(11Z)) + 3 H+  (cytosol)
   Genes: CRv4_Au5.s7.g13919.t1

125. 1,2-diacyl-sn-glycerol acylhydrolase (16:0/18:1(11Z))
   1,2-Diacyl-sn-glycerol (1-hexadecanoyl,2-(11Z)-octadecenoyl, 16:0/18:1(11Z)) + H2O -> H+ + 1-monoacylglycerol (16:0) + octadecenoate (18:1(11Z))  (cytosol)
   Genes: CRv4_Au5.s1.g1020.t1 or CRv4_Au5.s1.g2116.t1 or CRv4_Au5.s14.g5292.t1 or CRv4_Au5.s14.g5372.t1 or CRv4_Au5.s2.g9351.t1 or CRv4_Au5.s3.g11014.t1 or CRv4_Au5.s5.g12039.t1 or CRv4_Au5.s6.g12901.t1 or CRv4_Au5.s7.g13939.t1 or CRv4_Au5.s27.g10015.t1

126. 1-acylglycerol acylhydrolase (16:0)
   H2O + 1-monoacylglycerol (16:0) -> Glycerol + H+ + Hexadecanoate (n-C16:0)  (cytosol)
   Genes: CRv4_Au5.s1.g1537.t1 or CRv4_Au5.s1.g1743.t1

127. long-chain acyl-CoA synthetase (18:1(11Z))
   ATP + Coenzyme A + octadecenoate (18:1(11Z)) -> AMP + (11Z)-octadecenoyl-coa + Diphosphate  (cytosol)
   Genes: CRv4_Au5.s12.g3222.t1 or CRv4_Au5.s13.g4399.t1 or CRv4_Au5.s3.g10787.t1

128. acyl-CoA: diacylglycerol acyltransferase (18:1(11Z))
   1,2-Diacyl-sn-glycerol (1-hexadecanoyl,2-(9Z)-octadecenoyl, 16:0/18:1(9Z)) + (11Z)-octadecenoyl-coa -> Coenzyme A + Triacylglycerol (16:0/18:1(9Z)/18:1(11Z))  (cytosol)
   Genes: CRv4_Au5.s1.g1886.t1 or CRv4_Au5.s12.g4218.t1 or CRv4_Au5.s3.g11242.t1

129. triacylglycerol acylhydrolase (16:0/18:1(9Z)/18:1(11Z))
   H2O + Triacylglycerol (16:0/18:1(9Z)/18:1(11Z)) -> 1,2-Diacyl-sn-glycerol (1-hexadecanoyl,2-(9Z)-octadecenoyl, 16:0/18:1(9Z)) + H+ + octadecenoate (18:1(11Z))  (cytosol)
   Genes: CRv4_Au5.s1.g1020.t1 or CRv4_Au5.s1.g2116.t1 or CRv4_Au5.s14.g5292.t1 or CRv4_Au5.s14.g5372.t1 or CRv4_Au5.s2.g9351.t1 or CRv4_Au5.s3.g11014.t1 or CRv4_Au5.s5.g12039.t1 or CRv4_Au5.s6.g12901.t1 or CRv4_Au5.s7.g13939.t1 or CRv4_Au5.s27.g10015.t1

130. acyl-CoA: diacylglycerol acyltransferase (16:0)
   1,2-Diacyl-sn-glycerol (1-hexadecanoyl,2-(9Z)-octadecenoyl, 16:0/18:1(9Z)) + Palmitoyl-CoA (n-C16:0CoA) -> Coenzyme A + Triacylglycerol (16:0/18:1(9Z)/16:0)  (cytosol)
   Genes: CRv4_Au5.s1.g1886.t1 or CRv4_Au5.s12.g4218.t1 or CRv4_Au5.s3.g11242.t1

131. triacylglycerol acylhydrolase (16:0/18:1(9Z)/16:0)
   H2O + Triacylglycerol (16:0/18:1(9Z)/16:0) -> 1,2-Diacyl-sn-glycerol (1-hexadecanoyl,2-(9Z)-octadecenoyl, 16:0/18:1(9Z)) + H+ + Hexadecanoate (n-C16:0)  (cytosol)
   Genes: CRv4_Au5.s1.g1020.t1 or CRv4_Au5.s1.g2116.t1 or CRv4_Au5.s14.g5292.t1 or CRv4_Au5.s14.g5372.t1 or CRv4_Au5.s2.g9351.t1 or CRv4_Au5.s3.g11014.t1 or CRv4_Au5.s5.g12039.t1 or CRv4_Au5.s6.g12901.t1 or CRv4_Au5.s7.g13939.t1 or CRv4_Au5.s27.g10015.t1

132. acyl-CoA: diacylglycerol acyltransferase (18:0)
   1,2-Diacyl-sn-glycerol (1-hexadecanoyl,2-(9Z)-octadecenoyl, 16:0/18:1(9Z)) + octadecanoyl-coa -> Coenzyme A + Triacylglycerol (16:0/18:1(9Z)/18:0)  (cytosol)
   Genes: CRv4_Au5.s1.g1886.t1 or CRv4_Au5.s12.g4218.t1 or CRv4_Au5.s3.g11242.t1

133. triacylglycerol acylhydrolase (16:0/18:1(9Z)/18:0)
   H2O + Triacylglycerol (16:0/18:1(9Z)/18:0) -> 1,2-Diacyl-sn-glycerol (1-hexadecanoyl,2-(9Z)-octadecenoyl, 16:0/18:1(9Z)) + H+ + octadecanoate (n-C18:0)  (cytosol)
   Genes: CRv4_Au5.s1.g1020.t1 or CRv4_Au5.s1.g2116.t1 or CRv4_Au5.s14.g5292.t1 or CRv4_Au5.s14.g5372.t1 or CRv4_Au5.s2.g9351.t1 or CRv4_Au5.s3.g11014.t1 or CRv4_Au5.s5.g12039.t1 or CRv4_Au5.s6.g12901.t1 or CRv4_Au5.s7.g13939.t1 or CRv4_Au5.s27.g10015.t1

134. acyl-CoA: diacylglycerol acyltransferase (18:1(9Z))
   1,2-Diacyl-sn-glycerol (1-hexadecanoyl,2-(9Z)-octadecenoyl, 16:0/18:1(9Z)) + (9Z)-octadecenoyl-coa -> Coenzyme A + Triacylglycerol (16:0/18:1(9Z)/18:1(9Z))  (cytosol)
   Genes: CRv4_Au5.s1.g1886.t1 or CRv4_Au5.s12.g4218.t1 or CRv4_Au5.s3.g11242.t1

135. triacylglycerol acylhydrolase (16:0/18:1(9Z)/18:1(9Z))
   H2O + Triacylglycerol (16:0/18:1(9Z)/18:1(9Z)) -> 1,2-Diacyl-sn-glycerol (1-hexadecanoyl,2-(9Z)-octadecenoyl, 16:0/18:1(9Z)) + H+ + octadecenoate (18:1(9Z))  (cytosol)
   Genes: CRv4_Au5.s1.g1020.t1 or CRv4_Au5.s1.g2116.t1 or CRv4_Au5.s14.g5292.t1 or CRv4_Au5.s14.g5372.t1 or CRv4_Au5.s2.g9351.t1 or CRv4_Au5.s3.g11014.t1 or CRv4_Au5.s5.g12039.t1 or CRv4_Au5.s6.g12901.t1 or CRv4_Au5.s7.g13939.t1 or CRv4_Au5.s27.g10015.t1

136. acyl-CoA: diacylglycerol acyltransferase (18:3(5Z,9Z,12Z))
   1,2-Diacyl-sn-glycerol (1-hexadecanoyl,2-(9Z)-octadecenoyl, 16:0/18:1(9Z)) + pinolenyl-coa -> Coenzyme A + Triacylglycerol (16:0/18:1(9Z)/18:3(5Z,9Z,12Z))  (cytosol)
   Genes: CRv4_Au5.s1.g1886.t1 or CRv4_Au5.s12.g4218.t1 or CRv4_Au5.s3.g11242.t1

137. triacylglycerol acylhydrolase (16:0/18:1(9Z)/18:3(5Z,9Z,12Z))
   H2O + Triacylglycerol (16:0/18:1(9Z)/18:3(5Z,9Z,12Z)) -> 1,2-Diacyl-sn-glycerol (1-hexadecanoyl,2-(9Z)-octadecenoyl, 16:0/18:1(9Z)) + H+ + pinolenic acid (18:3(5Z,9Z,12Z))  (cytosol)
   Genes: CRv4_Au5.s1.g1020.t1 or CRv4_Au5.s1.g2116.t1 or CRv4_Au5.s14.g5292.t1 or CRv4_Au5.s14.g5372.t1 or CRv4_Au5.s2.g9351.t1 or CRv4_Au5.s3.g11014.t1 or CRv4_Au5.s5.g12039.t1 or CRv4_Au5.s6.g12901.t1 or CRv4_Au5.s7.g13939.t1 or CRv4_Au5.s27.g10015.t1

138. acyl-CoA: diacylglycerol acyltransferase (18:4(5Z,9Z,12Z,15Z))
   1,2-Diacyl-sn-glycerol (1-hexadecanoyl,2-(9Z)-octadecenoyl, 16:0/18:1(9Z)) + coniferonyl-coa -> Coenzyme A + Triacylglycerol (16:0/18:1(9Z)/18:4(5Z,9Z,12Z,15Z))  (cytosol)
   Genes: CRv4_Au5.s1.g1886.t1 or CRv4_Au5.s12.g4218.t1 or CRv4_Au5.s3.g11242.t1

139. triacylglycerol acylhydrolase (16:0/18:1(9Z)/18:4(5Z,9Z,12Z,15Z))
   H2O + Triacylglycerol (16:0/18:1(9Z)/18:4(5Z,9Z,12Z,15Z)) -> 1,2-Diacyl-sn-glycerol (1-hexadecanoyl,2-(9Z)-octadecenoyl, 16:0/18:1(9Z)) + coniferonic acid (18:4(5Z,9Z,12Z,15Z))  (cytosol)
   Genes: CRv4_Au5.s1.g1020.t1 or CRv4_Au5.s1.g2116.t1 or CRv4_Au5.s14.g5292.t1 or CRv4_Au5.s14.g5372.t1 or CRv4_Au5.s2.g9351.t1 or CRv4_Au5.s3.g11014.t1 or CRv4_Au5.s5.g12039.t1 or CRv4_Au5.s6.g12901.t1 or CRv4_Au5.s7.g13939.t1 or CRv4_Au5.s27.g10015.t1

140. betaine lipid synthase (3-amino-3-carboxypropyltransferase) (16:0/18:1(9Z))
   1,2-Diacyl-sn-glycerol (1-hexadecanoyl,2-(9Z)-octadecenoyl, 16:0/18:1(9Z)) + S-Adenosyl-L-methionine -> 5-Methylthioadenosine + diacylglycerolhomoserine (16:0/18:1(9Z)) + H+  (cytosol)
   Genes: CRv4_Au5.s7.g13919.t1

141. betaine lipid synthase (trimethylase) (16:0/18:1(9Z))
   3 S-Adenosyl-L-methionine + diacylglycerolhomoserine (16:0/18:1(9Z)) -> 3 S-Adenosyl-L-homocysteine + diacylglyceryl-N,N,N-trimethylhomoserine (16:0/18:1(9Z)) + 3 H+  (cytosol)
   Genes: CRv4_Au5.s7.g13919.t1

142. oleate desaturase (16:0/18:2(9Z,12Z))
   diacylglyceryl-N,N,N-trimethylhomoserine (16:0/18:1(9Z)) + 2 Nicotinamide adenine dinucleotide - reduced + O2 -> diacylglyceryl-N,N,N-trimethylhomoserine (16:0/18:2(9Z,12Z)) + 2 H2O + 2 Nicotinamide adenine dinucleotide  (cytosol)
   Genes: CRv4_Au5.s13.g4859.t1 or CRv4_Au5.s13.g4871.t1 or CRv4_Au5.s17.g7267.t1

143. delta5 desaturase (16:0/18:3(5Z,9Z,12Z))
   diacylglyceryl-N,N,N-trimethylhomoserine (16:0/18:2(9Z,12Z)) + 2 Nicotinamide adenine dinucleotide - reduced + O2 -> diacylglyceryl-N,N,N-trimethylhomoserine (16:0/18:3(5Z,9Z,12Z)) + 2 H2O + 2 Nicotinamide adenine dinucleotide  (cytosol)
   Genes: CRv4_Au5.s10.g712.t1 or CRv4_Au5.s13.g4871.t1 or CRv4_Au5.s17.g7267.t1

144. linoleate desaturase (16:0/18:4(5Z,9Z,12Z,15Z))
   diacylglyceryl-N,N,N-trimethylhomoserine (16:0/18:3(5Z,9Z,12Z)) + 2 Nicotinamide adenine dinucleotide - reduced + O2 -> diacylglyceryl-N,N,N-trimethylhomoserine (16:0/18:4(5Z,9Z,12Z,15Z)) + 2 H2O + 2 Nicotinamide adenine dinucleotide  (cytosol)
   Genes: CRv4_Au5.s1.g1717.t1 or CRv4_Au5.s1.g1718.t1 or CRv4_Au5.s1.g1719.t1 or CRv4_Au5.s13.g4871.t1 or CRv4_Au5.s17.g7267.t1

145. 1,2-diacyl-sn-glycerol acylhydrolase (16:0/18:1(9Z))
   1,2-Diacyl-sn-glycerol (1-hexadecanoyl,2-(9Z)-octadecenoyl, 16:0/18:1(9Z)) + H2O -> H+ + 1-monoacylglycerol (16:0) + octadecenoate (18:1(9Z))  (cytosol)
   Genes: CRv4_Au5.s1.g1020.t1 or CRv4_Au5.s1.g2116.t1 or CRv4_Au5.s14.g5292.t1 or CRv4_Au5.s14.g5372.t1 or CRv4_Au5.s2.g9351.t1 or CRv4_Au5.s3.g11014.t1 or CRv4_Au5.s5.g12039.t1 or CRv4_Au5.s6.g12901.t1 or CRv4_Au5.s7.g13939.t1 or CRv4_Au5.s27.g10015.t1

146. long-chain acyl-CoA synthetase (18:1(9Z))
   ATP + Coenzyme A + octadecenoate (18:1(9Z)) -> AMP + (9Z)-octadecenoyl-coa + Diphosphate  (cytosol)
   Genes: CRv4_Au5.s12.g3222.t1 or CRv4_Au5.s13.g4399.t1 or CRv4_Au5.s3.g10787.t1

147. acyl-CoA: diacylglycerol acyltransferase (18:1(9Z))
   1,2-Diacyl-sn-glycerol (1-octadecanoyl,2-(9Z)-octadecenoyl, 18:0/18:1(9Z)) + (9Z)-octadecenoyl-coa -> Coenzyme A + Triacylglycerol (18:0/18:1(9Z)/18:1(9Z))  (cytosol)
   Genes: CRv4_Au5.s1.g1886.t1 or CRv4_Au5.s12.g4218.t1 or CRv4_Au5.s3.g11242.t1

148. triacylglycerol acylhydrolase (18:0/18:1(9Z)/18:1(9Z))
   H2O + Triacylglycerol (18:0/18:1(9Z)/18:1(9Z)) -> 1,2-Diacyl-sn-glycerol (1-octadecanoyl,2-(9Z)-octadecenoyl, 18:0/18:1(9Z)) + H+ + octadecenoate (18:1(9Z))  (cytosol)
   Genes: CRv4_Au5.s1.g1020.t1 or CRv4_Au5.s1.g2116.t1 or CRv4_Au5.s14.g5292.t1 or CRv4_Au5.s14.g5372.t1 or CRv4_Au5.s2.g9351.t1 or CRv4_Au5.s3.g11014.t1 or CRv4_Au5.s5.g12039.t1 or CRv4_Au5.s6.g12901.t1 or CRv4_Au5.s7.g13939.t1 or CRv4_Au5.s27.g10015.t1

149. acyl-CoA: diacylglycerol acyltransferase (16:0)
   1,2-Diacyl-sn-glycerol (1-octadecanoyl,2-(9Z)-octadecenoyl, 18:0/18:1(9Z)) + Palmitoyl-CoA (n-C16:0CoA) -> Coenzyme A + Triacylglycerol (18:0/18:1(9Z)/16:0)  (cytosol)
   Genes: CRv4_Au5.s1.g1886.t1 or CRv4_Au5.s12.g4218.t1 or CRv4_Au5.s3.g11242.t1

150. triacylglycerol acylhydrolase (18:0/18:1(9Z)/16:0)
   H2O + Triacylglycerol (18:0/18:1(9Z)/16:0) -> 1,2-Diacyl-sn-glycerol (1-octadecanoyl,2-(9Z)-octadecenoyl, 18:0/18:1(9Z)) + H+ + Hexadecanoate (n-C16:0)  (cytosol)
   Genes: CRv4_Au5.s1.g1020.t1 or CRv4_Au5.s1.g2116.t1 or CRv4_Au5.s14.g5292.t1 or CRv4_Au5.s14.g5372.t1 or CRv4_Au5.s2.g9351.t1 or CRv4_Au5.s3.g11014.t1 or CRv4_Au5.s5.g12039.t1 or CRv4_Au5.s6.g12901.t1 or CRv4_Au5.s7.g13939.t1 or CRv4_Au5.s27.g10015.t1

151. acyl-CoA: diacylglycerol acyltransferase (18:0)
   1,2-Diacyl-sn-glycerol (1-octadecanoyl,2-(9Z)-octadecenoyl, 18:0/18:1(9Z)) + octadecanoyl-coa -> Coenzyme A + Triacylglycerol (18:0/18:1(9Z)/18:0)  (cytosol)
   Genes: CRv4_Au5.s1.g1886.t1 or CRv4_Au5.s12.g4218.t1 or CRv4_Au5.s3.g11242.t1

152. triacylglycerol acylhydrolase (18:0/18:1(9Z)/18:0)
   H2O + Triacylglycerol (18:0/18:1(9Z)/18:0) -> 1,2-Diacyl-sn-glycerol (1-octadecanoyl,2-(9Z)-octadecenoyl, 18:0/18:1(9Z)) + H+ + octadecanoate (n-C18:0)  (cytosol)
   Genes: CRv4_Au5.s1.g1020.t1 or CRv4_Au5.s1.g2116.t1 or CRv4_Au5.s14.g5292.t1 or CRv4_Au5.s14.g5372.t1 or CRv4_Au5.s2.g9351.t1 or CRv4_Au5.s3.g11014.t1 or CRv4_Au5.s5.g12039.t1 or CRv4_Au5.s6.g12901.t1 or CRv4_Au5.s7.g13939.t1 or CRv4_Au5.s27.g10015.t1

153. acyl-CoA: diacylglycerol acyltransferase (18:1(11Z))
   1,2-Diacyl-sn-glycerol (1-octadecanoyl,2-(9Z)-octadecenoyl, 18:0/18:1(9Z)) + (11Z)-octadecenoyl-coa -> Coenzyme A + Triacylglycerol (18:0/18:1(9Z)/18:1(11Z))  (cytosol)
   Genes: CRv4_Au5.s1.g1886.t1 or CRv4_Au5.s12.g4218.t1 or CRv4_Au5.s3.g11242.t1

154. triacylglycerol acylhydrolase (18:0/18:1(9Z)/18:1(11Z))
   H2O + Triacylglycerol (18:0/18:1(9Z)/18:1(11Z)) -> 1,2-Diacyl-sn-glycerol (1-octadecanoyl,2-(9Z)-octadecenoyl, 18:0/18:1(9Z)) + H+ + octadecenoate (18:1(11Z))  (cytosol)
   Genes: CRv4_Au5.s1.g1020.t1 or CRv4_Au5.s1.g2116.t1 or CRv4_Au5.s14.g5292.t1 or CRv4_Au5.s14.g5372.t1 or CRv4_Au5.s2.g9351.t1 or CRv4_Au5.s3.g11014.t1 or CRv4_Au5.s5.g12039.t1 or CRv4_Au5.s6.g12901.t1 or CRv4_Au5.s7.g13939.t1 or CRv4_Au5.s27.g10015.t1

155. acyl-CoA: diacylglycerol acyltransferase (18:3(5Z,9Z,12Z))
   1,2-Diacyl-sn-glycerol (1-octadecanoyl,2-(9Z)-octadecenoyl, 18:0/18:1(9Z)) + pinolenyl-coa -> Coenzyme A + Triacylglycerol (18:0/18:1(9Z)/18:3(5Z,9Z,12Z))  (cytosol)
   Genes: CRv4_Au5.s1.g1886.t1 or CRv4_Au5.s12.g4218.t1 or CRv4_Au5.s3.g11242.t1

156. triacylglycerol acylhydrolase (18:0/18:1(9Z)/18:3(5Z,9Z,12Z))
   H2O + Triacylglycerol (18:0/18:1(9Z)/18:3(5Z,9Z,12Z)) -> 1,2-Diacyl-sn-glycerol (1-octadecanoyl,2-(9Z)-octadecenoyl, 18:0/18:1(9Z)) + H+ + pinolenic acid (18:3(5Z,9Z,12Z))  (cytosol)
   Genes: CRv4_Au5.s1.g1020.t1 or CRv4_Au5.s1.g2116.t1 or CRv4_Au5.s14.g5292.t1 or CRv4_Au5.s14.g5372.t1 or CRv4_Au5.s2.g9351.t1 or CRv4_Au5.s3.g11014.t1 or CRv4_Au5.s5.g12039.t1 or CRv4_Au5.s6.g12901.t1 or CRv4_Au5.s7.g13939.t1 or CRv4_Au5.s27.g10015.t1

157. acyl-CoA: diacylglycerol acyltransferase (18:4(5Z,9Z,12Z,15Z))
   1,2-Diacyl-sn-glycerol (1-octadecanoyl,2-(9Z)-octadecenoyl, 18:0/18:1(9Z)) + coniferonyl-coa -> Coenzyme A + Triacylglycerol (18:0/18:1(9Z)/18:4(5Z,9Z,12Z,15Z))  (cytosol)
   Genes: CRv4_Au5.s1.g1886.t1 or CRv4_Au5.s12.g4218.t1 or CRv4_Au5.s3.g11242.t1

158. triacylglycerol acylhydrolase (18:0/18:1(9Z)/18:4(5Z,9Z,12Z,15Z))
   H2O + Triacylglycerol (18:0/18:1(9Z)/18:4(5Z,9Z,12Z,15Z)) -> 1,2-Diacyl-sn-glycerol (1-octadecanoyl,2-(9Z)-octadecenoyl, 18:0/18:1(9Z)) + coniferonic acid (18:4(5Z,9Z,12Z,15Z))  (cytosol)
   Genes: CRv4_Au5.s1.g1020.t1 or CRv4_Au5.s1.g2116.t1 or CRv4_Au5.s14.g5292.t1 or CRv4_Au5.s14.g5372.t1 or CRv4_Au5.s2.g9351.t1 or CRv4_Au5.s3.g11014.t1 or CRv4_Au5.s5.g12039.t1 or CRv4_Au5.s6.g12901.t1 or CRv4_Au5.s7.g13939.t1 or CRv4_Au5.s27.g10015.t1

159. 1,2-diacyl-sn-glycerol acylhydrolase (18:0/18:1(9Z))
   1,2-Diacyl-sn-glycerol (1-octadecanoyl,2-(9Z)-octadecenoyl, 18:0/18:1(9Z)) + H2O -> H+ + 1-monoacylglycerol (18:0) + octadecenoate (18:1(9Z))  (cytosol)
   Genes: CRv4_Au5.s1.g1020.t1 or CRv4_Au5.s1.g2116.t1 or CRv4_Au5.s14.g5292.t1 or CRv4_Au5.s14.g5372.t1 or CRv4_Au5.s2.g9351.t1 or CRv4_Au5.s3.g11014.t1 or CRv4_Au5.s5.g12039.t1 or CRv4_Au5.s6.g12901.t1 or CRv4_Au5.s7.g13939.t1 or CRv4_Au5.s27.g10015.t1

160. 1-acylglycerol acylhydrolase (18:0)
   H2O + 1-monoacylglycerol (18:0) -> Glycerol + H+ + octadecanoate (n-C18:0)  (cytosol)
   Genes: CRv4_Au5.s1.g1537.t1 or CRv4_Au5.s1.g1743.t1

161. long-chain acyl-CoA synthetase (18:0), EC 6.2.1.3
   ATP + Coenzyme A + octadecanoate (n-C18:0) -> AMP + octadecanoyl-coa + Diphosphate  (cytosol)
   Genes: CRv4_Au5.s12.g3222.t1 or CRv4_Au5.s13.g4399.t1 or CRv4_Au5.s3.g10787.t1

162. acyl-CoA: diacylglycerol acyltransferase (18:0)
   1,2-Diacyl-sn-glycerol (1,2-di-(11Z)-octadecenoyl, 18:1(11Z)/18:1(11Z)) + octadecanoyl-coa -> Coenzyme A + Triacylglycerol (18:1(11Z)/18:1(11Z)/18:0)  (cytosol)
   Genes: CRv4_Au5.s1.g1886.t1 or CRv4_Au5.s12.g4218.t1 or CRv4_Au5.s3.g11242.t1

163. triacylglycerol acylhydrolase (18:1(11Z)/18:1(11Z)/18:0)
   H2O + Triacylglycerol (18:1(11Z)/18:1(11Z)/18:0) -> 1,2-Diacyl-sn-glycerol (1,2-di-(11Z)-octadecenoyl, 18:1(11Z)/18:1(11Z)) + H+ + octadecanoate (n-C18:0)  (cytosol)
   Genes: CRv4_Au5.s1.g1020.t1 or CRv4_Au5.s1.g2116.t1 or CRv4_Au5.s14.g5292.t1 or CRv4_Au5.s14.g5372.t1 or CRv4_Au5.s2.g9351.t1 or CRv4_Au5.s3.g11014.t1 or CRv4_Au5.s5.g12039.t1 or CRv4_Au5.s6.g12901.t1 or CRv4_Au5.s7.g13939.t1 or CRv4_Au5.s27.g10015.t1

164. acyl-CoA: diacylglycerol acyltransferase (16:0)
   1,2-Diacyl-sn-glycerol (1,2-di-(11Z)-octadecenoyl, 18:1(11Z)/18:1(11Z)) + Palmitoyl-CoA (n-C16:0CoA) -> Coenzyme A + Triacylglycerol (18:1(11Z)/18:1(11Z)/16:0)  (cytosol)
   Genes: CRv4_Au5.s1.g1886.t1 or CRv4_Au5.s12.g4218.t1 or CRv4_Au5.s3.g11242.t1

165. triacylglycerol acylhydrolase (18:1(11Z)/18:1(11Z)/16:0)
   H2O + Triacylglycerol (18:1(11Z)/18:1(11Z)/16:0) -> 1,2-Diacyl-sn-glycerol (1,2-di-(11Z)-octadecenoyl, 18:1(11Z)/18:1(11Z)) + H+ + Hexadecanoate (n-C16:0)  (cytosol)
   Genes: CRv4_Au5.s1.g1020.t1 or CRv4_Au5.s1.g2116.t1 or CRv4_Au5.s14.g5292.t1 or CRv4_Au5.s14.g5372.t1 or CRv4_Au5.s2.g9351.t1 or CRv4_Au5.s3.g11014.t1 or CRv4_Au5.s5.g12039.t1 or CRv4_Au5.s6.g12901.t1 or CRv4_Au5.s7.g13939.t1 or CRv4_Au5.s27.g10015.t1

166. acyl-CoA: diacylglycerol acyltransferase (18:1(11Z))
   1,2-Diacyl-sn-glycerol (1,2-di-(11Z)-octadecenoyl, 18:1(11Z)/18:1(11Z)) + (11Z)-octadecenoyl-coa -> Coenzyme A + Triacylglycerol (18:1(11Z)/18:1(11Z)/18:1(11Z))  (cytosol)
   Genes: CRv4_Au5.s1.g1886.t1 or CRv4_Au5.s12.g4218.t1 or CRv4_Au5.s3.g11242.t1

167. triacylglycerol acylhydrolase (18:1(11Z)/18:1(11Z)/18:1(11Z))
   H2O + Triacylglycerol (18:1(11Z)/18:1(11Z)/18:1(11Z)) -> 1,2-Diacyl-sn-glycerol (1,2-di-(11Z)-octadecenoyl, 18:1(11Z)/18:1(11Z)) + H+ + octadecenoate (18:1(11Z))  (cytosol)
   Genes: CRv4_Au5.s1.g1020.t1 or CRv4_Au5.s1.g2116.t1 or CRv4_Au5.s14.g5292.t1 or CRv4_Au5.s14.g5372.t1 or CRv4_Au5.s2.g9351.t1 or CRv4_Au5.s3.g11014.t1 or CRv4_Au5.s5.g12039.t1 or CRv4_Au5.s6.g12901.t1 or CRv4_Au5.s7.g13939.t1 or CRv4_Au5.s27.g10015.t1

168. acyl-CoA: diacylglycerol acyltransferase (18:1(9Z))
   1,2-Diacyl-sn-glycerol (1,2-di-(11Z)-octadecenoyl, 18:1(11Z)/18:1(11Z)) + (9Z)-octadecenoyl-coa -> Coenzyme A + Triacylglycerol (18:1(11Z)/18:1(11Z)/18:1(9Z))  (cytosol)
   Genes: CRv4_Au5.s1.g1886.t1 or CRv4_Au5.s12.g4218.t1 or CRv4_Au5.s3.g11242.t1

169. triacylglycerol acylhydrolase (18:1(11Z)/18:1(11Z)/18:1(9Z))
   H2O + Triacylglycerol (18:1(11Z)/18:1(11Z)/18:1(9Z)) -> 1,2-Diacyl-sn-glycerol (1,2-di-(11Z)-octadecenoyl, 18:1(11Z)/18:1(11Z)) + H+ + octadecenoate (18:1(9Z))  (cytosol)
   Genes: CRv4_Au5.s1.g1020.t1 or CRv4_Au5.s1.g2116.t1 or CRv4_Au5.s14.g5292.t1 or CRv4_Au5.s14.g5372.t1 or CRv4_Au5.s2.g9351.t1 or CRv4_Au5.s3.g11014.t1 or CRv4_Au5.s5.g12039.t1 or CRv4_Au5.s6.g12901.t1 or CRv4_Au5.s7.g13939.t1 or CRv4_Au5.s27.g10015.t1

170. acyl-CoA: diacylglycerol acyltransferase (18:3(5Z,9Z,12Z))
   1,2-Diacyl-sn-glycerol (1,2-di-(11Z)-octadecenoyl, 18:1(11Z)/18:1(11Z)) + pinolenyl-coa -> Coenzyme A + Triacylglycerol (18:1(11Z)/18:1(11Z)/18:3(5Z,9Z,12Z))  (cytosol)
   Genes: CRv4_Au5.s1.g1886.t1 or CRv4_Au5.s12.g4218.t1 or CRv4_Au5.s3.g11242.t1

171. triacylglycerol acylhydrolase (18:1(11Z)/18:1(11Z)/18:3(5Z,9Z,12Z))
   H2O + Triacylglycerol (18:1(11Z)/18:1(11Z)/18:3(5Z,9Z,12Z)) -> 1,2-Diacyl-sn-glycerol (1,2-di-(11Z)-octadecenoyl, 18:1(11Z)/18:1(11Z)) + H+ + pinolenic acid (18:3(5Z,9Z,12Z))  (cytosol)
   Genes: CRv4_Au5.s1.g1020.t1 or CRv4_Au5.s1.g2116.t1 or CRv4_Au5.s14.g5292.t1 or CRv4_Au5.s14.g5372.t1 or CRv4_Au5.s2.g9351.t1 or CRv4_Au5.s3.g11014.t1 or CRv4_Au5.s5.g12039.t1 or CRv4_Au5.s6.g12901.t1 or CRv4_Au5.s7.g13939.t1 or CRv4_Au5.s27.g10015.t1

172. acyl-CoA: diacylglycerol acyltransferase (18:4(5Z,9Z,12Z,15Z))
   1,2-Diacyl-sn-glycerol (1,2-di-(11Z)-octadecenoyl, 18:1(11Z)/18:1(11Z)) + coniferonyl-coa -> Coenzyme A + Triacylglycerol (18:1(11Z)/18:1(11Z)/18:4(5Z,9Z,12Z,15Z))  (cytosol)
   Genes: CRv4_Au5.s1.g1886.t1 or CRv4_Au5.s12.g4218.t1 or CRv4_Au5.s3.g11242.t1

173. triacylglycerol acylhydrolase (18:1(11Z)/18:1(11Z)/18:4(5Z,9Z,12Z,15Z))
   H2O + Triacylglycerol (18:1(11Z)/18:1(11Z)/18:4(5Z,9Z,12Z,15Z)) -> 1,2-Diacyl-sn-glycerol (1,2-di-(11Z)-octadecenoyl, 18:1(11Z)/18:1(11Z)) + coniferonic acid (18:4(5Z,9Z,12Z,15Z))  (cytosol)
   Genes: CRv4_Au5.s1.g1020.t1 or CRv4_Au5.s1.g2116.t1 or CRv4_Au5.s14.g5292.t1 or CRv4_Au5.s14.g5372.t1 or CRv4_Au5.s2.g9351.t1 or CRv4_Au5.s3.g11014.t1 or CRv4_Au5.s5.g12039.t1 or CRv4_Au5.s6.g12901.t1 or CRv4_Au5.s7.g13939.t1 or CRv4_Au5.s27.g10015.t1

174. betaine lipid synthase (3-amino-3-carboxypropyltransferase) (18:1(11Z)/18:1(11Z))
   1,2-Diacyl-sn-glycerol (1,2-di-(11Z)-octadecenoyl, 18:1(11Z)/18:1(11Z)) + S-Adenosyl-L-methionine -> 5-Methylthioadenosine + diacylglycerolhomoserine (18:1(11Z)/18:1(11Z)) + H+  (cytosol)
   Genes: CRv4_Au5.s7.g13919.t1

175. betaine lipid synthase (trimethylase) (18:1(11Z)/18:1(11Z))
   3 S-Adenosyl-L-methionine + diacylglycerolhomoserine (18:1(11Z)/18:1(11Z)) -> 3 S-Adenosyl-L-homocysteine + diacylglyceryl-N,N,N-trimethylhomoserine (18:1(11Z)/18:1(11Z)) + 3 H+  (cytosol)
   Genes: CRv4_Au5.s7.g13919.t1

176. 1,2-diacyl-sn-glycerol acylhydrolase (18:1(11Z)/18:1(11Z))
   1,2-Diacyl-sn-glycerol (1,2-di-(11Z)-octadecenoyl, 18:1(11Z)/18:1(11Z)) + H2O -> H+ + 1-monoacylglycerol (18:1(11Z)) + octadecenoate (18:1(11Z))  (cytosol)
   Genes: CRv4_Au5.s1.g1020.t1 or CRv4_Au5.s1.g2116.t1 or CRv4_Au5.s14.g5292.t1 or CRv4_Au5.s14.g5372.t1 or CRv4_Au5.s2.g9351.t1 or CRv4_Au5.s3.g11014.t1 or CRv4_Au5.s5.g12039.t1 or CRv4_Au5.s6.g12901.t1 or CRv4_Au5.s7.g13939.t1 or CRv4_Au5.s27.g10015.t1

177. 1-acylglycerol acylhydrolase (18:1(11Z))
   H2O + 1-monoacylglycerol (18:1(11Z)) -> Glycerol + H+ + octadecenoate (18:1(11Z))  (cytosol)
   Genes: CRv4_Au5.s1.g1537.t1 or CRv4_Au5.s1.g1743.t1

178. diacylglycerol kinase (18:1(11Z)/18:1(11Z))
   1,2-Diacyl-sn-glycerol (1,2-di-(11Z)-octadecenoyl, 18:1(11Z)/18:1(11Z)) + ATP -> ADP + H+ + 1-(11Z)-octadecenoyl,2-(11Z)-octadecenoyl-sn-glycerol 3-phosphate  (cytosol)
   Genes: CRv4_Au5.s7.g13684.t1

179. phosphatidate phosphatase (18:1(11Z)/18:1(11Z))
   H2O + 1-(11Z)-octadecenoyl,2-(11Z)-octadecenoyl-sn-glycerol 3-phosphate -> 1,2-Diacyl-sn-glycerol (1,2-di-(11Z)-octadecenoyl, 18:1(11Z)/18:1(11Z)) + Phosphate  (cytosol)

180. phospholipid: diacylglycerol acyltransferase (16:0)
   1,2-Diacyl-sn-glycerol (1,2-di-(11Z)-octadecenoyl, 18:1(11Z)/18:1(11Z)) + 1-(11Z)-octadecenoyl,2-hexadecanoyl-sn-glycerol 3-phosphate -> 1-octadec-11-enoyl-sn-glycerol 3-phosphate + Triacylglycerol (18:1(11Z)/18:1(11Z)/16:0)  (cytosol)
   Genes: CRv4_Au5.s2.g8928.t1

181. 1-octadec-11-enoyl-sn-glycerol 3-phosphate O-acyltransferase (n-C16:0) (CoA substrate)
   1-octadec-11-enoyl-sn-glycerol 3-phosphate + Palmitoyl-CoA (n-C16:0CoA) -> Coenzyme A + 1-(11Z)-octadecenoyl,2-hexadecanoyl-sn-glycerol 3-phosphate  (cytosol)
   Genes: CRv4_Au5.s2.g9504.t1

182. phospholipid: diacylglycerol acyltransferase (16:0)
   1,2-Diacyl-sn-glycerol (1-hexadecanoyl,2-(11Z)-octadecenoyl, 16:0/18:1(11Z)) + 1-(11Z)-octadecenoyl,2-hexadecanoyl-sn-glycerol 3-phosphate -> 1-octadec-11-enoyl-sn-glycerol 3-phosphate + Triacylglycerol (16:0/18:1(11Z)/16:0)  (cytosol)
   Genes: CRv4_Au5.s2.g8928.t1

183. 1-octadec-11-enoyl-sn-glycerol 3-phosphate O-acyltransferase ((11Z)-C18:1) (CoA substrate)
   1-octadec-11-enoyl-sn-glycerol 3-phosphate + (11Z)-octadecenoyl-coa -> Coenzyme A + 1-(11Z)-octadecenoyl,2-(11Z)-octadecenoyl-sn-glycerol 3-phosphate  (cytosol)
   Genes: CRv4_Au5.s2.g9504.t1

184. phospholipid: diacylglycerol acyltransferase (18:1(11Z))
   1,2-Diacyl-sn-glycerol (1-hexadecanoyl,2-(11Z)-octadecenoyl, 16:0/18:1(11Z)) + 1-(11Z)-octadecenoyl,2-(11Z)-octadecenoyl-sn-glycerol 3-phosphate -> 1-octadec-11-enoyl-sn-glycerol 3-phosphate + Triacylglycerol (16:0/18:1(11Z)/18:1(11Z))  (cytosol)
   Genes: CRv4_Au5.s2.g8928.t1

185. 1-octadec-11-enoyl-sn-glycerol 3-phosphate O-acyltransferase ((9Z)-C18:1) (CoA substrate)
   1-octadec-11-enoyl-sn-glycerol 3-phosphate + (9Z)-octadecenoyl-coa -> Coenzyme A + 1-(11Z)-octadecenoyl,2-(9Z)-octadecenoyl-sn-glycerol 3-phosphate  (cytosol)
   Genes: CRv4_Au5.s2.g9504.t1

186. phosphatidate phosphatase (18:1(11Z)/18:1(9Z))
   H2O + 1-(11Z)-octadecenoyl,2-(9Z)-octadecenoyl-sn-glycerol 3-phosphate -> 1,2-Diacyl-sn-glycerol (1-(11Z)-octadecenoyl,2-(9Z)-octadecenoyl, 18:1(11Z)/18:1(9Z)) + Phosphate  (cytosol)

187. acyl-CoA: diacylglycerol acyltransferase (16:0)
   1,2-Diacyl-sn-glycerol (1-(11Z)-octadecenoyl,2-(9Z)-octadecenoyl, 18:1(11Z)/18:1(9Z)) + Palmitoyl-CoA (n-C16:0CoA) -> Coenzyme A + Triacylglycerol (18:1(11Z)/18:1(9Z)/16:0)  (cytosol)
   Genes: CRv4_Au5.s1.g1886.t1 or CRv4_Au5.s12.g4218.t1 or CRv4_Au5.s3.g11242.t1

188. triacylglycerol acylhydrolase (18:1(11Z)/18:1(9Z)/16:0)
   H2O + Triacylglycerol (18:1(11Z)/18:1(9Z)/16:0) -> 1,2-Diacyl-sn-glycerol (1-(11Z)-octadecenoyl,2-(9Z)-octadecenoyl, 18:1(11Z)/18:1(9Z)) + H+ + Hexadecanoate (n-C16:0)  (cytosol)
   Genes: CRv4_Au5.s1.g1020.t1 or CRv4_Au5.s1.g2116.t1 or CRv4_Au5.s14.g5292.t1 or CRv4_Au5.s14.g5372.t1 or CRv4_Au5.s2.g9351.t1 or CRv4_Au5.s3.g11014.t1 or CRv4_Au5.s5.g12039.t1 or CRv4_Au5.s6.g12901.t1 or CRv4_Au5.s7.g13939.t1 or CRv4_Au5.s27.g10015.t1

189. acyl-CoA: diacylglycerol acyltransferase (18:0)
   1,2-Diacyl-sn-glycerol (1-(11Z)-octadecenoyl,2-(9Z)-octadecenoyl, 18:1(11Z)/18:1(9Z)) + octadecanoyl-coa -> Coenzyme A + Triacylglycerol (18:1(11Z)/18:1(9Z)/18:0)  (cytosol)
   Genes: CRv4_Au5.s1.g1886.t1 or CRv4_Au5.s12.g4218.t1 or CRv4_Au5.s3.g11242.t1

190. triacylglycerol acylhydrolase (18:1(11Z)/18:1(9Z)/18:0)
   H2O + Triacylglycerol (18:1(11Z)/18:1(9Z)/18:0) -> 1,2-Diacyl-sn-glycerol (1-(11Z)-octadecenoyl,2-(9Z)-octadecenoyl, 18:1(11Z)/18:1(9Z)) + H+ + octadecanoate (n-C18:0)  (cytosol)
   Genes: CRv4_Au5.s1.g1020.t1 or CRv4_Au5.s1.g2116.t1 or CRv4_Au5.s14.g5292.t1 or CRv4_Au5.s14.g5372.t1 or CRv4_Au5.s2.g9351.t1 or CRv4_Au5.s3.g11014.t1 or CRv4_Au5.s5.g12039.t1 or CRv4_Au5.s6.g12901.t1 or CRv4_Au5.s7.g13939.t1 or CRv4_Au5.s27.g10015.t1

191. acyl-CoA: diacylglycerol acyltransferase (18:1(11Z))
   1,2-Diacyl-sn-glycerol (1-(11Z)-octadecenoyl,2-(9Z)-octadecenoyl, 18:1(11Z)/18:1(9Z)) + (11Z)-octadecenoyl-coa -> Coenzyme A + Triacylglycerol (18:1(11Z)/18:1(9Z)/18:1(11Z))  (cytosol)
   Genes: CRv4_Au5.s1.g1886.t1 or CRv4_Au5.s12.g4218.t1 or CRv4_Au5.s3.g11242.t1

192. triacylglycerol acylhydrolase (18:1(11Z)/18:1(9Z)/18:1(11Z))
   H2O + Triacylglycerol (18:1(11Z)/18:1(9Z)/18:1(11Z)) -> 1,2-Diacyl-sn-glycerol (1-(11Z)-octadecenoyl,2-(9Z)-octadecenoyl, 18:1(11Z)/18:1(9Z)) + H+ + octadecenoate (18:1(11Z))  (cytosol)
   Genes: CRv4_Au5.s1.g1020.t1 or CRv4_Au5.s1.g2116.t1 or CRv4_Au5.s14.g5292.t1 or CRv4_Au5.s14.g5372.t1 or CRv4_Au5.s2.g9351.t1 or CRv4_Au5.s3.g11014.t1 or CRv4_Au5.s5.g12039.t1 or CRv4_Au5.s6.g12901.t1 or CRv4_Au5.s7.g13939.t1 or CRv4_Au5.s27.g10015.t1

Subsystem: Glycerolipid metabolism